GINsim logical model, repository Eirinits/BI8040_project: model_outputs

This model is an extension of the seminal model of the G1/S restriction point control of mammalian cell cycle, published by Fauré et al (2006). We have used model-checking and computing tree logics (CTL) to progressively refine Fauré's model in order to fit recent experimental observations. The resulting model accounts for the sequential activation of cyclins, the role of Skp2, and emphasizes a multifunctional role for the cell cycle inhibitor Rb.


Species
- CycD: levels 0-1; fixed. CycD stands here for the whole cdk4/6-Cyclin D complex. The positive signals or growth factors ultimately elicit the activation of Cyclin D in the cell. CycD level depends on the presence of growth factor.  Here, Cyc D is considered as  a constant input, maintained through the positive loop. In our model, CycD is necessary for the inactivation of the retinoblastoma protein Rb, and for the sequestration of p27/Kip1.
- Rb: levels 0-2. Rb is a key tumour suppressor, which is found mutated in a large variety of cancers.  Rb is expressed in the absence of the cyclins, which inhibit it by phosphorylation. The phosphorylation of Rb is a progressive process (Henley et al., 2012).  The phosphorylation of Rb begins in early G1 phase, involving CycD:CDK complexes (Narasimha et al., 2014). This allows some E2F to be released and initiates the transcription and subsequent production of CycE. The CycE:CDK2 kinase activity then leads to hyper-phosphorylation of Rb. As the majority of phosphorylation sites on Rb need to be modified to ab
- E2F: levels 0-1. E2F  factors form dimeric transcription factors,with members of the DP family. The E2F family is usually divided into activators E2Fs (E2F1, E2F2, E2F3a) and repressors E2Fs (E2F3b, E2F4, E2F5), plus the recently discovered E2F6, E2F7 and E2F8, whose structure, regulation and mode of action are slightly different from those of the regular E2Fs (Dimova and Dyson, 2005).  In our present model, E2F represents the activator members (together with their DP partners), the other E2Fs being implicit. E2F is active in the absence of Rb, that blocks E2F self-transcriptional activation (Helin, 1998), and
- CycE: levels 0-1. CycE stands here for the whole cdk2-Cyclin E complex. At the G1/S transition, E2F activates the transcription of Cyclin E. CycE activity requires the presence of E2f and the absence of Rb (Helin, 1998).
- CycA: levels 0-1. CycA stands here for the whole cdk2-Cyclin A complex. The transcription of CycA is activated by E2F in the absence of Rb, which blocks this activation, slightly after Cyclin E, when Rb is more completely inactivated (Helin, 1998, Zhang et al., 2000), in the absence of Cdc20, as well as of the pair formed by Cdh1 and UbcH10,  which both lead to the degradation of CycA (Harper et al., 2002; Rape and Kirschner, 2004). CycA is stable in the absence of its inhibitors Rb, Cdc20, and of the pair Cdh1 and UbcH10. The action of CycA contributes to maintain Rb and p27 inhibition, inactivates E2F and Cyc
- CycB: levels 0-1. Stands for Cdk2/Cyclin B. During M phase, Cyclin B activates Cdc20, sowing the seeds of its own destruction, since CycB is a target of Cdc20.  CycB is active in the absence of both Cdc20 and Cdh1, which target CycB for destruction (Harper et al, 2002).
- p27: levels 0-2. p27 is a cdk inhibitor that sequesters cdk2/Cyclin E (CycE) and cdk2/Cyclin A (CycA), preventing them from phosphorylating their targets (reviewed in Coqueret, 2003). A saturation of p27 inhibitory activity by the different cyclins is also  considered in the corresponding logical rule.  p27 is phosphorylated by Cyclin E and Cyclin A associated CDKs, and Skp2 promotes the degradation of phosphorylated p27.   Cyclin D also sequestrates p27 during the cell cycle, but a direct inhibition of p27 by CycD overlooks the role of p27 in the transition from G1 to S. We associate a ternary node with p27 a
- Cdc20: levels 0-1. Cdc20 is one of the activator of the APC, which is an important E3 ubiquitin ligase that is activated in a cyclic fashion (reviewed in Harper et al., 2002) .  Cdc20 is responsible for the metaphase-to-anaphase transition: it activates separase through the destruction of its inhibitor securin; this activation elicits the cleavage of the cohesin complexes that maintain the cohesion between the sister chromatids, thus leading to their separation. Cdc20 also participates in degrading CycA, and indirectly activates Cdh1. CycB indirectly activates Cdc20 (Harper et al., 2002).
- Cdh1: levels 0-1. Cdh1 is one of the activator of the APC, which is an important E3 ubiquitin ligase that is activated in a cyclic fashion (reviewed in Harper et al., 2002) .  Around the G2-to-M-phase transition, CycA inactivates Cdh1, which switches the APC OFF, allowing Cyclin B to appear.  Cdh1 completes CycA and CycB inactivation, and inactivates Cdc20.  In absence of its inhibitors, E2F can be reactivated and a new cycle begins. The activity of Cdh1 requires the absence of CycB and CycA, which inhibit it by phosphorylation (Harper et al., 2002). Cdc20 further activates Cdh1 (Novak and Tyson, 2004). Cdh1 ca
- UbdH10: symbol UbcH10; levels 0-1. The E2 ubiquitin conjugating enzyme UbcH10 is necessary for Cdh1 dependent degradation of Cyclin A and Cyclin B, but not of the other APC substrates. UbcH10 activity can be maintained in the presence of Cdh1 when at least one of its other targets is present (CycA, Cdc20, or CycB) : "Throughout mitosis, the APC/C is saturated with targeting proteins, which spares UBE2C degradation as well as APC/C inactivation. After complete target protein destruction, the APC/C ubiquitinates UBE2C." (Meyer and Rape, 2011; Rape and Kirschner, 2004).  Once all of Cdh1 substrates have been degraded, UbcH10 can u
- Skp2: levels 0-1. "Skp2 is an F box protein and constitutes the substrate recognition subunit of an SCF (Skp1/Cul1/F box protein) ubiquitin ligase complex that targets the CKIs p21 and p27 for degradation. Degradation of Skp2 by APC/CCdh1 contributes to increase the levels of these CKIs in quiescent cells." (Guardavaccaro & Pagano, 2006)  "Unphosphorylated pRb is also able to bind APC/CCdh1. pRb acts as a modulator of APC/CCdh1 ubiquitination activity and enhances the degradation of Skp2, thus promoting the accumulation of p27 and cell-cycle exit."  (Santamaria & Pagano, 2007)
- Proliferation: levels 0-1
- Arrest: levels 0-1

Logical rules
- Rb: level 2 if not CycD and not CycE and ((not CycA and not CycB) or p27); level 2 if not CycD and p27 and CycE and (not CycA or not CycB); level 1 if CycD and not CycE and not CycA and not CycB; level 1 if not CycD and p27 and CycE and CycA and CycB; level 1 if CycD and (CycE or CycA or CycB) and p27; level 0 if not p27 and CycE; level 0 if not CycE and (CycA or CycB) and not p27; otherwise 0
   inputs: CycB (inhibits), CycA (inhibits), CycE (inhibits), CycD (inhibits), p27 (activates)
- E2F: level 1 if (not CycA or (p27:1 and not Skp2) or p27:2) and not Rb and not (Cdc20 and CycB); otherwise 0
   inputs: Rb (inhibits), CycB (inhibits), CycA (inhibits), Cdc20 (inhibits), Skp2 (inhibits), p27 (regulates)
- CycE: level 1 if E2F and not Rb; otherwise 0
   inputs: Rb (inhibits), E2F (activates)
- CycA: level 1 if ((E2F and not Rb) or CycA) and (not UbcH10 or (not Cdh1 and not Cdc20)); otherwise 0
   inputs: Rb (inhibits), Cdh1 (inhibits), E2F (activates), CycA (activates), Cdc20 (inhibits), UbdH10 (inhibits)
- CycB: level 1 if (not UbcH10 or not Cdc20) and not Cdh1; otherwise 0
   inputs: Cdh1 (inhibits), Cdc20 (inhibits), UbdH10 (inhibits)
- p27: level 2 if not CycD and ((not CycB and (not CycA or p27) and (not CycE or (p27:2 and not CycA))) or not Skp2); level 1 if CycD and ((not CycB and (not CycA or p27) and (not CycE or (p27:2 and not CycA))) or not Skp2); otherwise 0
   inputs: CycB (inhibits), CycA (inhibits), CycE (inhibits), CycD (inhibits), Skp2 (inhibits), p27 (regulates)
- Cdc20: level 1 if CycB; otherwise 0
   inputs: CycB (activates)
- Cdh1: level 1 if (not CycA or (p27:1 and not Skp2) or p27:2) and (not CycB or p27); otherwise 0
   inputs: CycB (inhibits), CycA (inhibits), Skp2 (inhibits), p27 (regulates)
- UbdH10: level 1 if not Cdh1; level 1 if Cdh1 and UbcH10 and (CycA or Cdc20 or CycB); otherwise 0
   inputs: CycB (activates), Cdh1 (inhibits), CycA (activates), Cdc20 (activates), UbdH10 (activates)
- Skp2: level 1 if not Cdh1 or not Rb; otherwise 0
   inputs: Rb (inhibits), Cdh1 (inhibits)
- Proliferation: level 1 if CycD and not p27; otherwise 0
   inputs: CycD (activates), p27 (inhibits)
- Arrest: level 1 if p27 and not CycD; otherwise 0
   inputs: CycD (inhibits), p27 (activates)